Relations of Homo sapiens PNP in Comparative Toxicogenomics Database, through Pathway Commons (part 1 of 4)
This database curates links between chemicals and genes. Its gene-to-gene pairs are inferred by rule, often only because both genes are linked to the same chemical, so the cited papers may not show a direct effect.

PNP catalyses a step that follows the step catalysed by SLCO1B1 [PMID 12928150, 15929903, 16479312, 19248796].
PNP catalyses a step that precedes the step catalysed by AS3MT [PMID 12928150, 19248796, 22005461, 22868225, 22955273, 25194983 and 2 more]; N6AMT1 [PMID 12928150, 19248796, 21193388].
PNP changes the state of AAGAB [PMID 12928150, 19248796, 32406909]; AAMDC [PMID 12928150, 19248796, 32406909]; AARS1 [PMID 12928150, 19248796, 32406909]; AARSD1 [PMID 12928150, 19248796, 32406909]; AASDHPPT [PMID 12928150, 19248796, 32406909]; ABCA3 [PMID 12928150, 19248796, 32406909]; ABCA4 [PMID 12928150, 19248796, 32406909]; ABCC4 [PMID 12928150, 19248796, 32406909]; ABHD2 [PMID 12928150, 19248796, 32406909]; ABI3BP [PMID 12928150, 19248796, 32406909]; ABL2 [PMID 12928150, 19248796, 32406909]; ABLIM1 [PMID 12928150, 19248796, 32406909]; ABLIM3 [PMID 12928150, 19248796, 32406909]; ABRACL [PMID 12928150, 19248796, 32406909]; ACACA [PMID 12928150, 19248796, 32406909]; ACACB [PMID 12928150, 19248796, 32406909]; ACAP2 [PMID 12928150, 19248796, 32406909]; ACAT1 [PMID 12928150, 19248796, 32406909]; ACBD5 [PMID 12928150, 19248796, 32406909]; ACE2 [PMID 12928150, 19248796, 32406909]; ACOD1 [PMID 12928150, 19248796, 32406909]; ACOT7 [PMID 12928150, 19248796, 32406909]; ACOT9 [PMID 12928150, 19248796, 32406909]; ACP1 [PMID 12928150, 19248796, 32406909]; ACSL4 [PMID 12928150, 19248796, 32406909].
PNP changes the state of ACTB [PMID 12928150, 19248796, 32406909]; ACTL6A [PMID 12928150, 19248796, 32406909]; ACTN4 [PMID 12928150, 19248796, 32406909]; ACTR6 [PMID 12928150, 19248796, 32406909]; ACTR8 [PMID 12928150, 19248796, 32406909]; ACTRT3 [PMID 12928150, 19248796, 32406909]; ACVR1 [PMID 12928150, 19248796, 32406909]; ACYP2 [PMID 12928150, 19248796, 32406909]; ADAM11 [PMID 12928150, 19248796, 32406909]; ADAMTS20 [PMID 12928150, 19248796, 32406909]; ADAMTS6 [PMID 12928150, 19248796, 32406909]; ADAMTSL3 [PMID 12928150, 19248796, 32406909]; ADCY7 [PMID 12928150, 19248796, 32406909]; ADD3 [PMID 12928150, 19248796, 32406909]; ADGRV1 [PMID 12928150, 19248796, 32406909]; ADISSP [PMID 12928150, 19248796, 32406909]; ADK [PMID 12928150, 19248796, 32406909]; ADM [PMID 12928150, 19248796, 32406909]; ADM5 [PMID 12928150, 19248796, 32406909]; ADPRHL1 [PMID 12928150, 19248796, 32406909]; ADPRM [PMID 12928150, 19248796, 32406909]; AFAP1 [PMID 12928150, 19248796, 32406909]; AFDN [PMID 12928150, 19248796, 32406909]; AFF1 [PMID 12928150, 19248796, 32406909]; AFF4 [PMID 12928150, 19248796, 32406909].
PNP changes the state of AFG1L [PMID 12928150, 19248796, 32406909]; AFG2A [PMID 12928150, 19248796, 32406909]; AGO3 [PMID 12928150, 19248796, 32406909]; AHCTF1 [PMID 12928150, 19248796, 32406909]; AHCY [PMID 12928150, 19248796, 32406909]; AHNAK [PMID 12928150, 19248796, 32406909]; AHNAK2 [PMID 12928150, 19248796, 32406909]; AIDA [PMID 12928150, 19248796, 32406909]; AIG1 [PMID 12928150, 19248796, 32406909]; AK2 [PMID 12928150, 19248796, 32406909]; AKAP10 [PMID 12928150, 19248796, 32406909]; AKAP12 [PMID 12928150, 19248796, 32406909]; AKAP6 [PMID 12928150, 19248796, 32406909]; AKIRIN2 [PMID 12928150, 19248796, 32406909]; ALDH3B1 [PMID 12928150, 19248796, 32406909]; ALDH7A1 [PMID 12928150, 19248796, 32406909]; ALDH9A1 [PMID 12928150, 19248796, 32406909]; ALDOA [PMID 12928150, 19248796, 32406909]; ALKBH7 [PMID 12928150, 19248796, 32406909]; ALMS1 [PMID 12928150, 19248796, 32406909]; ALPK1 [PMID 12928150, 19248796, 32406909]; AMMECR1 [PMID 12928150, 19248796, 32406909]; AMN1 [PMID 12928150, 19248796, 32406909]; AMOTL1 [PMID 12928150, 19248796, 32406909]; AMOTL2 [PMID 12928150, 19248796, 32406909].
PNP changes the state of AMZ2 [PMID 12928150, 19248796, 32406909]; ANAPC1 [PMID 12928150, 19248796, 32406909]; ANKDD1A [PMID 12928150, 19248796, 32406909]; ANKEF1 [PMID 12928150, 19248796, 32406909]; ANKFY1 [PMID 12928150, 19248796, 32406909]; ANKIB1 [PMID 12928150, 19248796, 32406909]; ANKRD13C [PMID 12928150, 19248796, 32406909]; ANKRD28 [PMID 12928150, 19248796, 32406909]; ANKRD36 [PMID 12928150, 19248796, 32406909]; ANKRD36B [PMID 12928150, 19248796, 32406909]; ANKRD50 [PMID 12928150, 19248796, 32406909]; ANKRD52 [PMID 12928150, 19248796, 32406909]; ANKS1A [PMID 12928150, 19248796, 32406909]; ANLN [PMID 12928150, 19248796, 32406909]; ANO6 [PMID 12928150, 19248796, 32406909]; ANPEP [PMID 12928150, 19248796, 32406909]; ANXA4 [PMID 12928150, 19248796, 32406909]; AP1G1 [PMID 12928150, 19248796, 32406909]; AP2B1 [PMID 12928150, 19248796, 32406909]; AP2S1 [PMID 12928150, 19248796, 32406909]; AP3S1 [PMID 12928150, 19248796, 32406909]; AP4E1 [PMID 12928150, 19248796, 32406909]; APBB2 [PMID 12928150, 19248796, 32406909]; APC [PMID 12928150, 19248796, 32406909]; APEX1 [PMID 12928150, 19248796, 32406909].
PNP changes the state of APOBEC3B [PMID 12928150, 19248796, 32406909]; APOL2 [PMID 12928150, 19248796, 32406909]; APOL6 [PMID 12928150, 19248796, 32406909]; APRT [PMID 12928150, 19248796, 32406909]; APTX [PMID 12928150, 19248796, 32406909]; AQR [PMID 12928150, 19248796, 32406909]; AR [PMID 12928150, 19248796, 32406909]; ARAP2 [PMID 12928150, 19248796, 32406909]; ARF3 [PMID 12928150, 19248796, 32406909]; ARF5 [PMID 12928150, 19248796, 32406909]; ARFGEF1 [PMID 12928150, 19248796, 32406909]; ARFGEF2 [PMID 12928150, 19248796, 32406909]; ARFIP1 [PMID 12928150, 19248796, 32406909]; ARHGAP11A [PMID 12928150, 19248796, 32406909]; ARHGAP17 [PMID 12928150, 19248796, 32406909]; ARHGAP21 [PMID 12928150, 19248796, 32406909]; ARHGAP26 [PMID 12928150, 19248796, 32406909]; ARHGAP27P1 [PMID 12928150, 19248796, 32406909]; ARHGAP29 [PMID 12928150, 19248796, 32406909]; ARHGAP31 [PMID 12928150, 19248796, 32406909]; ARHGAP35 [PMID 12928150, 19248796, 32406909]; ARHGDIB [PMID 12928150, 19248796, 32406909]; ARHGEF12 [PMID 12928150, 19248796, 32406909]; ARHGEF28 [PMID 12928150, 19248796, 32406909]; ARHGEF6 [PMID 12928150, 19248796, 32406909].
PNP changes the state of ARHGEF7 [PMID 12928150, 19248796, 32406909]; ARID1B [PMID 12928150, 19248796, 32406909]; ARID5B [PMID 12928150, 19248796, 32406909]; ARIH1 [PMID 12928150, 19248796, 32406909]; ARL14EPL [PMID 12928150, 19248796, 32406909]; ARL3 [PMID 12928150, 19248796, 32406909]; ARL4D [PMID 12928150, 19248796, 32406909]; ARL6IP1 [PMID 12928150, 19248796, 32406909]; ARL6IP6 [PMID 12928150, 19248796, 32406909]; ARPC3 [PMID 12928150, 19248796, 32406909]; ARPC5L [PMID 12928150, 19248796, 32406909]; AS3MT [PMID 12928150, 19248796, 22955273, 25349987]; ASAP1 [PMID 12928150, 19248796, 32406909]; ASAP2 [PMID 12928150, 19248796, 32406909]; ASB3 [PMID 12928150, 19248796, 32406909]; ASB9 [PMID 12928150, 19248796, 32406909]; ASCC3 [PMID 12928150, 19248796, 32406909]; ASF1B [PMID 12928150, 19248796, 32406909]; ASRGL1 [PMID 12928150, 19248796, 32406909]; ATAD1 [PMID 12928150, 19248796, 32406909]; ATAD2 [PMID 12928150, 19248796, 32406909]; ATE1 [PMID 12928150, 19248796, 32406909]; ATF4 [PMID 12928150, 19248796, 32406909]; ATF6 [PMID 12928150, 19248796, 22959463]; ATF7IP [PMID 12928150, 19248796, 32406909].
PNP changes the state of ATG12 [PMID 12928150, 19248796, 32406909]; ATG2B [PMID 12928150, 19248796, 32406909]; ATG4C [PMID 12928150, 19248796, 32406909]; ATIC [PMID 12928150, 19248796, 32406909]; ATM [PMID 12928150, 19248796, 32406909]; ATOX1 [PMID 12928150, 19248796, 32406909]; ATP11A [PMID 12928150, 19248796, 32406909]; ATP11C [PMID 12928150, 19248796, 32406909]; ATP2B4 [PMID 12928150, 19248796, 32406909]; ATP2C1 [PMID 12928150, 19248796, 32406909]; ATP5F1C [PMID 12928150, 19248796, 32406909]; ATP5F1E [PMID 12928150, 19248796, 32406909]; ATP5IF1 [PMID 12928150, 19248796, 32406909]; ATP5MC1 [PMID 12928150, 19248796, 32406909]; ATP5MC2 [PMID 12928150, 19248796, 32406909]; ATP5MC3 [PMID 12928150, 19248796, 32406909]; ATP5ME [PMID 12928150, 19248796, 32406909]; ATP5MG [PMID 12928150, 19248796, 32406909]; ATP5MJ [PMID 12928150, 19248796, 32406909]; ATP5MK [PMID 12928150, 19248796, 32406909]; ATP5PB [PMID 12928150, 19248796, 32406909]; ATP5PD [PMID 12928150, 19248796, 32406909]; ATP5PO [PMID 12928150, 19248796, 32406909]; ATP6V0C [PMID 12928150, 19248796, 32406909]; ATP6V1D [PMID 12928150, 19248796, 32406909].
PNP changes the state of ATP6V1E1 [PMID 12928150, 19248796, 32406909]; ATP6V1F [PMID 12928150, 19248796, 32406909]; ATP8B2 [PMID 12928150, 19248796, 32406909]; ATP9A [PMID 12928150, 19248796, 32406909]; ATP9B [PMID 12928150, 19248796, 32406909]; ATRAID [PMID 12928150, 19248796, 32406909]; ATRN [PMID 12928150, 19248796, 32406909]; ATXN10 [PMID 12928150, 19248796, 32406909]; ATXN1L [PMID 12928150, 19248796, 32406909]; AURKAIP1 [PMID 12928150, 19248796, 32406909]; AURKB [PMID 12928150, 19248796, 32406909]; AVEN [PMID 12928150, 19248796, 32406909]; AXL [PMID 12928150, 19248796, 32406909]; AZIN1 [PMID 12928150, 19248796, 32406909]; B4GALT3 [PMID 12928150, 19248796, 32406909]; BACH1 [PMID 12928150, 18550526, 19248796, 32406909]; BAG2 [PMID 12928150, 19248796, 32406909]; BAHCC1 [PMID 12928150, 19248796, 32406909]; BAMBI [PMID 12928150, 19248796, 32406909]; BANF1 [PMID 12928150, 19248796, 32406909]; BANK1 [PMID 12928150, 19248796, 32406909]; BAX [PMID 12928150, 19248796, 32406909]; BCAS2 [PMID 12928150, 19248796, 32406909]; BCL9 [PMID 12928150, 19248796, 32406909]; BCLAF1 [PMID 12928150, 19248796, 32406909].
PNP changes the state of BCOR [PMID 12928150, 19248796, 32406909]; BCR [PMID 12928150, 19248796, 32406909]; BCS1L [PMID 12928150, 19248796, 32406909]; BET1 [PMID 12928150, 19248796, 32406909]; BICC1 [PMID 12928150, 19248796, 32406909]; BICRAL [PMID 12928150, 19248796, 32406909]; BIRC5 [PMID 12928150, 19248796, 32406909]; BIRC6 [PMID 12928150, 19248796, 32406909]; BLM [PMID 12928150, 19248796, 32406909]; BLOC1S1 [PMID 12928150, 19248796, 32406909]; BLOC1S3 [PMID 12928150, 19248796, 32406909]; BLTP1 [PMID 12928150, 19248796, 32406909]; BLTP3A [PMID 12928150, 19248796, 32406909]; BLTP3B [PMID 12928150, 19248796, 32406909]; BMPR2 [PMID 12928150, 19248796, 32406909]; BMS1P4 [PMID 12928150, 19248796, 32406909]; BMT2 [PMID 12928150, 19248796, 32406909]; BNC1 [PMID 12928150, 19248796, 32406909]; BNIP3 [PMID 12928150, 19248796, 32406909]; BOD1L1 [PMID 12928150, 19248796, 32406909]; BOLA3 [PMID 12928150, 19248796, 32406909]; BPGM [PMID 12928150, 19248796, 32406909]; BPTF [PMID 12928150, 19248796, 32406909]; BRCA2 [PMID 12928150, 19248796, 32406909]; BRD1 [PMID 12928150, 19248796, 32406909].
PNP changes the state of BRD8 [PMID 12928150, 19248796, 32406909]; BRPF3 [PMID 12928150, 19248796, 32406909]; BRWD3 [PMID 12928150, 19248796, 32406909]; BST2 [PMID 12928150, 19248796, 32406909]; BTAF1 [PMID 12928150, 19248796, 32406909]; BTBD10 [PMID 12928150, 19248796, 32406909]; BTBD3 [PMID 12928150, 19248796, 32406909]; BTF3 [PMID 12928150, 19248796, 32406909]; BTF3L4 [PMID 12928150, 19248796, 32406909]; BTG1 [PMID 12928150, 19248796, 32406909]; BUB1B [PMID 12928150, 19248796, 32406909]; BUB3 [PMID 12928150, 19248796, 32406909]; BUD23 [PMID 12928150, 19248796, 32406909]; C3 [PMID 12928150, 19248796, 32406909]; CAB39 [PMID 12928150, 19248796, 32406909]; CAB39L [PMID 12928150, 19248796, 32406909]; CACNA1A [PMID 12928150, 19248796, 32406909]; CACYBP [PMID 12928150, 19248796, 32406909]; CALCOCO1 [PMID 12928150, 19248796, 32406909]; CALM1 [PMID 12928150, 19248796, 32406909]; CAMK2G [PMID 12928150, 19248796, 32406909]; CAMSAP2 [PMID 12928150, 19248796, 32406909]; CAPN2 [PMID 12928150, 19248796, 32406909]; CAPNS1 [PMID 12928150, 19248796, 32406909]; CAPRIN1 [PMID 12928150, 19248796, 32406909].
PNP changes the state of CAPZA1 [PMID 12928150, 19248796, 32406909]; CARHSP1 [PMID 12928150, 19248796, 32406909]; CASK [PMID 12928150, 19248796, 32406909]; CASP3 [PMID 12928150, 14674888, 17553788, 19248796, 20083129, 22387748 and 4 more]; CASP7 [PMID 12928150, 19248796, 22387748]; CASP9 [PMID 12928150, 17553788, 19248796, 22387748]; CAST [PMID 12928150, 19248796, 32406909]; CATSPERZ [PMID 12928150, 19248796, 32406909]; CAV1 [PMID 12928150, 19248796, 32406909]; CAVIN4 [PMID 12928150, 19248796, 32406909]; CBFB [PMID 12928150, 19248796, 32406909]; CBL [PMID 12928150, 19248796, 32406909]; CBLB [PMID 12928150, 19248796, 32406909]; CBLL1 [PMID 12928150, 19248796, 32406909]; CBR1 [PMID 12928150, 19248796, 32406909]; CBS [PMID 12928150, 19248796, 32406909]; CBX7 [PMID 12928150, 19248796, 32406909]; CBY1 [PMID 12928150, 19248796, 32406909]; CCDC115 [PMID 12928150, 19248796, 32406909]; CCDC117 [PMID 12928150, 19248796, 32406909]; CCDC127 [PMID 12928150, 19248796, 32406909]; CCDC167 [PMID 12928150, 19248796, 32406909]; CCDC169 [PMID 12928150, 19248796, 32406909]; CCDC28A [PMID 12928150, 19248796, 32406909]; CCDC34 [PMID 12928150, 19248796, 32406909].
PNP changes the state of CCDC43 [PMID 12928150, 19248796, 32406909]; CCDC59 [PMID 12928150, 19248796, 32406909]; CCDC69 [PMID 12928150, 19248796, 32406909]; CCDC90B [PMID 12928150, 19248796, 32406909]; CCDC93 [PMID 12928150, 19248796, 32406909]; CCL26 [PMID 12928150, 19248796, 32406909]; CCNA2 [PMID 12928150, 19248796, 32406909]; CCNB2 [PMID 12928150, 19248796, 32406909]; CCND3 [PMID 12928150, 19248796, 32406909]; CCNDBP1 [PMID 12928150, 19248796, 32406909]; CCNH [PMID 12928150, 19248796, 32406909]; CCNYL2 [PMID 12928150, 19248796, 32406909]; CCP110 [PMID 12928150, 19248796, 32406909]; CCSAP [PMID 12928150, 19248796, 32406909]; CCSER2 [PMID 12928150, 19248796, 32406909]; CCT2 [PMID 12928150, 19248796, 32406909]; CCT4 [PMID 12928150, 19248796, 32406909]; CCT5 [PMID 12928150, 19248796, 32406909]; CCT7 [PMID 12928150, 19248796, 32406909]; CCT8 [PMID 12928150, 19248796, 32406909]; CD24 [PMID 12928150, 19248796, 32406909]; CD2AP [PMID 12928150, 19248796, 32406909]; CDA [PMID 12928150, 19248796, 32406909]; CDAN1 [PMID 12928150, 19248796, 32406909]; CDC14A [PMID 12928150, 19248796, 32406909].
PNP changes the state of CDC14B [PMID 12928150, 19248796, 32406909]; CDC20 [PMID 12928150, 19248796, 32406909]; CDC42 [PMID 12928150, 19248796, 32406909]; CDC42BPA [PMID 12928150, 19248796, 32406909]; CDC42BPB [PMID 12928150, 19248796, 32406909]; CDC42EP3 [PMID 12928150, 19248796, 32406909]; CDC42EP4 [PMID 12928150, 19248796, 32406909]; CDC45 [PMID 12928150, 19248796, 32406909]; CDCA2 [PMID 12928150, 19248796, 32406909]; CDCA5 [PMID 12928150, 19248796, 32406909]; CDCA8 [PMID 12928150, 19248796, 32406909]; CDH1 [PMID 12928150, 19248796, 31773452]; CDH8 [PMID 12928150, 19248796, 32406909]; CDK12 [PMID 12928150, 19248796, 32406909]; CDK14 [PMID 12928150, 19248796, 32406909]; CDK17 [PMID 12928150, 19248796, 32406909]; CDK2AP1 [PMID 12928150, 19248796, 32406909]; CDK2AP2 [PMID 12928150, 19248796, 32406909]; CDK5 [PMID 12928150, 19248796, 32406909]; CDK5R1 [PMID 12928150, 18242949, 19248796]; CDK5RAP2 [PMID 12928150, 19248796, 32406909]; CDK6 [PMID 12928150, 19248796, 32406909]; CDK9 [PMID 12928150, 19248796, 32406909]; CDKL5 [PMID 12928150, 19248796, 32406909]; CDKN1A [PMID 12928150, 19248796, 32406909].
PNP changes the state of CDKN2A [PMID 12928150, 19248796, 32406909]; CDKN2AIPNL [PMID 12928150, 19248796, 32406909]; CDKN2C [PMID 12928150, 19248796, 32406909]; CDKN3 [PMID 12928150, 19248796, 32406909]; CEBPB [PMID 12928150, 16008523, 19248796]; CEBPG [PMID 12928150, 19248796, 32406909]; CELSR1 [PMID 12928150, 19248796, 32406909]; CENPA [PMID 12928150, 19248796, 32406909]; CENPE [PMID 12928150, 19248796, 32406909]; CENPF [PMID 12928150, 19248796, 32406909]; CENPH [PMID 12928150, 19248796, 32406909]; CENPL [PMID 12928150, 19248796, 32406909]; CENPW [PMID 12928150, 19248796, 32406909]; CEP112 [PMID 12928150, 19248796, 32406909]; CEP120 [PMID 12928150, 19248796, 32406909]; CEP135 [PMID 12928150, 19248796, 32406909]; CEP152 [PMID 12928150, 19248796, 32406909]; CEP170 [PMID 12928150, 19248796, 32406909]; CEP192 [PMID 12928150, 19248796, 32406909]; CEP20 [PMID 12928150, 19248796, 32406909]; CEP250 [PMID 12928150, 19248796, 32406909]; CEP350 [PMID 12928150, 19248796, 32406909]; CEP44 [PMID 12928150, 19248796, 32406909]; CEP83 [PMID 12928150, 19248796, 32406909]; CEP97 [PMID 12928150, 19248796, 32406909].
PNP changes the state of CERK [PMID 12928150, 19248796, 32406909]; CERS6 [PMID 12928150, 19248796, 32406909]; CERT1 [PMID 12928150, 19248796, 32406909]; CETN2 [PMID 12928150, 19248796, 32406909]; CETN3 [PMID 12928150, 19248796, 32406909]; CFAP20 [PMID 12928150, 19248796, 32406909]; CFAP97 [PMID 12928150, 19248796, 32406909]; CGNL1 [PMID 12928150, 19248796, 32406909]; CGRRF1 [PMID 12928150, 19248796, 32406909]; CH25H [PMID 12928150, 19248796, 32406909]; CHAC1 [PMID 12928150, 19248796, 32406909]; CHASERR [PMID 12928150, 19248796, 32406909]; CHCHD1 [PMID 12928150, 19248796, 32406909]; CHCHD2 [PMID 12928150, 19248796, 32406909]; CHCHD3 [PMID 12928150, 19248796, 32406909]; CHCHD4 [PMID 12928150, 19248796, 32406909]; CHCHD5 [PMID 12928150, 19248796, 32406909]; CHD2 [PMID 12928150, 19248796, 32406909]; CHD3 [PMID 12928150, 19248796, 32406909]; CHD6 [PMID 12928150, 19248796, 32406909]; CHD8 [PMID 12928150, 19248796, 32406909]; CHD9 [PMID 12928150, 19248796, 32406909]; CHFR [PMID 12928150, 19248796, 32406909]; CHM [PMID 12928150, 19248796, 32406909]; CHMP5 [PMID 12928150, 19248796, 32406909].
PNP changes the state of CHN1 [PMID 12928150, 19248796, 32406909]; CHORDC1 [PMID 12928150, 19248796, 32406909]; CHP1 [PMID 12928150, 19248796, 32406909]; CHRDL1 [PMID 12928150, 19248796, 32406909]; CHST11 [PMID 12928150, 19248796, 32406909]; CHTF18 [PMID 12928150, 19248796, 32406909]; CHUK [PMID 12928150, 19248796, 33097607]; CIAO2A [PMID 12928150, 19248796, 32406909]; CIAO2B [PMID 12928150, 19248796, 32406909]; CIART [PMID 12928150, 19248796, 32406909]; CIR1 [PMID 12928150, 19248796, 32406909]; CIT [PMID 12928150, 19248796, 32406909]; CITED2 [PMID 12928150, 19248796, 32406909]; CKAP2L [PMID 12928150, 19248796, 32406909]; CKAP5 [PMID 12928150, 19248796, 32406909]; CKLF [PMID 12928150, 19248796, 32406909]; CKS1B [PMID 12928150, 19248796, 32406909]; CKS2 [PMID 12928150, 19248796, 32406909]; CLASP1 [PMID 12928150, 19248796, 32406909]; CLASP2 [PMID 12928150, 19248796, 32406909]; CLDN14 [PMID 12928150, 19248796, 32406909]; CLDN3 [PMID 12928150, 19248796, 32406909]; CLEC11A [PMID 12928150, 19248796, 32406909]; CLEC2B [PMID 12928150, 19248796, 32406909]; CLIC1 [PMID 12928150, 19248796, 32406909].
PNP changes the state of CLIC4 [PMID 12928150, 19248796, 32406909]; CLIP1 [PMID 12928150, 19248796, 32406909]; CLIP2 [PMID 12928150, 19248796, 32406909]; CLNS1A [PMID 12928150, 19248796, 32406909]; CLPP [PMID 12928150, 19248796, 32406909]; CLPX [PMID 12928150, 19248796, 32406909]; CLTA [PMID 12928150, 19248796, 32406909]; CLTB [PMID 12928150, 19248796, 32406909]; CLTC [PMID 12928150, 19248796, 32406909]; CLTRN [PMID 12928150, 19248796, 32406909]; CMC1 [PMID 12928150, 19248796, 32406909]; CMSS1 [PMID 12928150, 19248796, 32406909]; CNBP [PMID 12928150, 19248796, 32406909]; CNIH4 [PMID 12928150, 19248796, 32406909]; CNKSR3 [PMID 12928150, 19248796, 32406909]; CNOT1 [PMID 12928150, 19248796, 32406909]; CNOT2 [PMID 12928150, 19248796, 32406909]; CNOT6 [PMID 12928150, 19248796, 32406909]; CNOT9 [PMID 12928150, 19248796, 32406909]; CNRIP1 [PMID 12928150, 19248796, 32406909]; CNST [PMID 12928150, 19248796, 32406909]; COA1 [PMID 12928150, 19248796, 32406909]; COA4 [PMID 12928150, 19248796, 32406909]; COA8 [PMID 12928150, 19248796, 32406909]; COG2 [PMID 12928150, 19248796, 32406909].
PNP changes the state of COG3 [PMID 12928150, 19248796, 32406909]; COG6 [PMID 12928150, 19248796, 32406909]; COL12A1 [PMID 12928150, 19248796, 32406909]; COL27A1 [PMID 12928150, 19248796, 32406909]; COL3A1 [PMID 12928150, 19248796, 32406909]; COL4A1 [PMID 12928150, 19248796, 32406909]; COL5A1 [PMID 12928150, 19248796, 32406909]; COL5A2 [PMID 12928150, 19248796, 32406909]; COL6A3 [PMID 12928150, 19248796, 32406909]; COMMD1 [PMID 12928150, 19248796, 32406909]; COMMD10 [PMID 12928150, 19248796, 32406909]; COMMD4 [PMID 12928150, 19248796, 32406909]; COMMD6 [PMID 12928150, 19248796, 32406909]; COMMD9 [PMID 12928150, 19248796, 32406909]; COPB1 [PMID 12928150, 19248796, 32406909]; COPRS [PMID 12928150, 19248796, 32406909]; COPS4 [PMID 12928150, 19248796, 32406909]; COPS6 [PMID 12928150, 19248796, 32406909]; COPS8 [PMID 12928150, 19248796, 32406909]; COPS9 [PMID 12928150, 19248796, 32406909]; COPZ1 [PMID 12928150, 19248796, 32406909]; COQ10B [PMID 12928150, 19248796, 32406909]; COQ2 [PMID 12928150, 19248796, 32406909]; COQ3 [PMID 12928150, 19248796, 32406909]; COQ5 [PMID 12928150, 19248796, 32406909].
PNP changes the state of COTL1 [PMID 12928150, 19248796, 32406909]; COX14 [PMID 12928150, 19248796, 32406909]; COX16 [PMID 12928150, 19248796, 32406909]; COX4I1 [PMID 12928150, 19248796, 32406909]; COX5A [PMID 12928150, 19248796, 32406909]; COX5B [PMID 12928150, 19248796, 32406909]; COX6A1 [PMID 12928150, 19248796, 32406909]; COX6B1 [PMID 12928150, 19248796, 32406909]; COX6C [PMID 12928150, 19248796, 32406909]; COX7A2 [PMID 12928150, 19248796, 32406909]; COX7A2L [PMID 12928150, 19248796, 32406909]; COX7B [PMID 12928150, 19248796, 32406909]; COX7C [PMID 12928150, 19248796, 32406909]; COX8A [PMID 12928150, 19248796, 32406909]; CPEB2 [PMID 12928150, 19248796, 32406909]; CPEB3 [PMID 12928150, 19248796, 32406909]; CPEB4 [PMID 12928150, 19248796, 32406909]; CPLANE1 [PMID 12928150, 19248796, 32406909]; CPS1 [PMID 12928150, 19248796, 32406909]; CPSF1 [PMID 12928150, 19248796, 32406909]; CPSF2 [PMID 12928150, 19248796, 32406909]; CPSF3 [PMID 12928150, 19248796, 32406909]; CRAMP1 [PMID 12928150, 19248796, 32406909]; CREB1 [PMID 12928150, 19248796, 32406909]; CREB3L2 [PMID 12928150, 19248796, 32406909].
PNP changes the state of CREB5 [PMID 12928150, 19248796, 32406909]; CREBBP [PMID 12928150, 19248796, 20199942, 32406909, 33097607]; CREBRF [PMID 12928150, 19248796, 32406909]; CRIP2 [PMID 12928150, 19248796, 32406909]; CRIPT [PMID 12928150, 19248796, 32406909]; CRYL1 [PMID 12928150, 19248796, 32406909]; CRYZL1 [PMID 12928150, 19248796, 32406909]; CSE1L [PMID 12928150, 19248796, 32406909]; CSNK1E [PMID 12928150, 19248796, 29109149]; CSNK1G3 [PMID 12928150, 19248796, 32406909]; CSNK2B [PMID 12928150, 19248796, 32406909]; CSRNP3 [PMID 12928150, 19248796, 32406909]; CSRP2 [PMID 12928150, 19248796, 32406909]; CSTF1 [PMID 12928150, 19248796, 32406909]; CTBP2 [PMID 12928150, 19248796, 32406909]; CTCF [PMID 12928150, 19248796, 32406909]; CTDSPL2 [PMID 12928150, 19248796, 32406909]; CTNNB1 [PMID 12928150, 19248796, 32406909]; CTTNBP2NL [PMID 12928150, 19248796, 32406909]; CUEDC2 [PMID 12928150, 19248796, 32406909]; CUL2 [PMID 12928150, 19248796, 32406909]; CUL3 [PMID 12928150, 19248796, 32406909]; CUL5 [PMID 12928150, 19248796, 32406909]; CUL9 [PMID 12928150, 19248796, 32406909]; CUX1 [PMID 12928150, 19248796, 32406909].
PNP changes the state of CWC22 [PMID 12928150, 19248796, 32406909]; CWC27 [PMID 12928150, 19248796, 32406909]; CWF19L1 [PMID 12928150, 19248796, 32406909]; CXCL8 [PMID 12928150, 19248796, 25680285]; CYC1 [PMID 12928150, 19248796, 32406909]; CYCS [PMID 12928150, 17553788, 19248796]; CYFIP1 [PMID 12928150, 19248796, 32406909]; CYP26B1 [PMID 12928150, 19248796, 32406909]; CYSTM1 [PMID 12928150, 19248796, 32406909]; CYTH3 [PMID 12928150, 19248796, 32406909]; CYTOR [PMID 12928150, 19248796, 32406909]; DAAM1 [PMID 12928150, 19248796, 32406909]; DANCR [PMID 12928150, 19248796, 32406909]; DAPK1 [PMID 12928150, 19248796, 30177839]; DARS1-AS1 [PMID 12928150, 19248796, 32406909]; DBF4 [PMID 12928150, 19248796, 32406909]; DBI [PMID 12928150, 19248796, 32406909]; DBT [PMID 12928150, 19248796, 32406909]; DCAKD [PMID 12928150, 19248796, 32406909]; DCK [PMID 12928150, 19248796, 32406909]; DCP2 [PMID 12928150, 19248796, 32406909]; DCTN3 [PMID 12928150, 19248796, 32406909]; DCTN5 [PMID 12928150, 19248796, 32406909]; DCTPP1 [PMID 12928150, 19248796, 32406909]; DCUN1D5 [PMID 12928150, 19248796, 32406909].
PNP changes the state of DDHD1 [PMID 12928150, 19248796, 32406909]; DDIT3 [PMID 12928150, 19248796, 32406909]; DDIT4 [PMID 12928150, 16008523, 19248796]; DDT [PMID 12928150, 19248796, 32406909]; DDX1 [PMID 12928150, 19248796, 32406909]; DDX17 [PMID 12928150, 19248796, 32406909]; DDX3X [PMID 12928150, 19248796, 32406909]; DDX42 [PMID 12928150, 19248796, 32406909]; DDX5 [PMID 12928150, 19248796, 32406909]; DDX60 [PMID 12928150, 19248796, 32406909]; DDX60L [PMID 12928150, 19248796, 32406909]; DECR1 [PMID 12928150, 19248796, 32406909]; DENND5A [PMID 12928150, 19248796, 32406909]; DERA [PMID 12928150, 19248796, 32406909]; DFFA [PMID 12928150, 19248796, 32406909]; DGKA [PMID 12928150, 19248796, 32406909]; DGKH [PMID 12928150, 19248796, 32406909]; DGUOK [PMID 12928150, 19248796, 32406909]; DHRS2 [PMID 12928150, 19248796, 32406909]; DHX15 [PMID 12928150, 19248796, 32406909]; DIABLO [PMID 12928150, 19248796, 32406909]; DIAPH2 [PMID 12928150, 19248796, 32406909]; DICER1 [PMID 12928150, 19248796, 32406909]; DIP2A [PMID 12928150, 19248796, 32406909]; DIP2B [PMID 12928150, 19248796, 32406909].
PNP changes the state of DLAT [PMID 12928150, 19248796, 32406909]; DLG1 [PMID 12928150, 19248796, 32406909]; DLG5 [PMID 12928150, 19248796, 32406909]; DLGAP1-AS2 [PMID 12928150, 19248796, 32406909]; DLST [PMID 12928150, 19248796, 32406909]; DMAC1 [PMID 12928150, 19248796, 32406909]; DMAC2 [PMID 12928150, 19248796, 32406909]; DMD [PMID 12928150, 19248796, 32406909]; DNA2 [PMID 12928150, 19248796, 32406909]; DNAAF10 [PMID 12928150, 19248796, 32406909]; DNAH1 [PMID 12928150, 19248796, 32406909]; DNAJB1 [PMID 12928150, 19248796, 32406909]; DNAJB14 [PMID 12928150, 19248796, 32406909]; DNAJC13 [PMID 12928150, 19248796, 32406909]; DNAL1 [PMID 12928150, 19248796, 32406909]; DNM2 [PMID 12928150, 19248796, 32406909]; DNMBP [PMID 12928150, 19248796, 32406909]; DNMT3B [PMID 12928150, 19248796, 32406909]; DOCK1 [PMID 12928150, 19248796, 32406909]; DOCK10 [PMID 12928150, 19248796, 32406909]; DOCK11 [PMID 12928150, 19248796, 32406909]; DOCK4 [PMID 12928150, 19248796, 32406909]; DOCK5 [PMID 12928150, 19248796, 32406909]; DOCK6 [PMID 12928150, 19248796, 32406909]; DOCK7 [PMID 12928150, 19248796, 32406909].
PNP changes the state of DOCK9 [PMID 12928150, 19248796, 32406909]; DOP1B [PMID 12928150, 19248796, 32406909]; DPCD [PMID 12928150, 19248796, 32406909]; DPP8 [PMID 12928150, 19248796, 32406909]; DPP9 [PMID 12928150, 19248796, 32406909]; DPY19L4 [PMID 12928150, 19248796, 32406909]; DPY30 [PMID 12928150, 19248796, 32406909]; DRG1 [PMID 12928150, 19248796, 32406909]; DROSHA [PMID 12928150, 19248796, 32406909]; DST [PMID 12928150, 19248796, 32406909]; DSTN [PMID 12928150, 19248796, 32406909]; DSTYK [PMID 12928150, 19248796, 32406909]; DTD1 [PMID 12928150, 19248796, 32406909]; DTWD1 [PMID 12928150, 19248796, 32406909]; DTYMK [PMID 12928150, 19248796, 32406909]; DUSP1 [PMID 12928150, 19248796, 32406909]; DUT [PMID 12928150, 19248796, 32406909]; DYNC1H1 [PMID 12928150, 19248796, 32406909]; DYNC1LI1 [PMID 12928150, 19248796, 32406909]; DYNC1LI2 [PMID 12928150, 19248796, 32406909]; DYNLL1 [PMID 12928150, 19248796, 32406909]; DYNLRB1 [PMID 12928150, 19248796, 32406909]; DYRK1A [PMID 12928150, 19248796, 32406909]; DYRK2 [PMID 12928150, 19248796, 32406909]; DYSF [PMID 12928150, 19248796, 32406909].
PNP changes the state of DZIP1L [PMID 12928150, 19248796, 32406909]; E2F7 [PMID 12928150, 19248796, 32406909]; E2F8 [PMID 12928150, 19248796, 32406909]; EBP [PMID 12928150, 19248796, 32406909]; ECHS1 [PMID 12928150, 19248796, 32406909]; ECI2 [PMID 12928150, 19248796, 32406909]; ECPAS [PMID 12928150, 19248796, 32406909]; ECT2 [PMID 12928150, 19248796, 32406909]; EEA1 [PMID 12928150, 19248796, 32406909]; EEF1A1 [PMID 12928150, 19248796, 32406909]; EEF1B2 [PMID 12928150, 19248796, 32406909]; EEF1G [PMID 12928150, 19248796, 32406909]; EEIG1 [PMID 12928150, 19248796, 32406909]; EFEMP1 [PMID 12928150, 19248796, 22872678]; EFHD2 [PMID 12928150, 19248796, 32406909]; EFR3A [PMID 12928150, 19248796, 32406909]; EGF [PMID 12928150, 19248796, 31773452]; EGFR [PMID 12928150, 19248796, 32406909]; EGR1 [PMID 12928150, 19248796, 32406909]; EHMT1 [PMID 12928150, 19248796, 32406909]; EIF1 [PMID 12928150, 19248796, 32406909]; EIF1AY [PMID 12928150, 19248796, 32406909]; EIF1B [PMID 12928150, 19248796, 32406909]; EIF2AK2 [PMID 12928150, 19248796, 32406909]; EIF2D [PMID 12928150, 19248796, 32406909].
PNP changes the state of EIF2S1 [PMID 12928150, 19248796, 32406909]; EIF2S2 [PMID 12928150, 19248796, 32406909]; EIF3A [PMID 12928150, 19248796, 32406909]; EIF3E [PMID 12928150, 19248796, 32406909]; EIF3F [PMID 12928150, 19248796, 32406909]; EIF3G [PMID 12928150, 19248796, 32406909]; EIF3I [PMID 12928150, 19248796, 32406909]; EIF3K [PMID 12928150, 19248796, 32406909]; EIF3L [PMID 12928150, 19248796, 32406909]; EIF3M [PMID 12928150, 19248796, 32406909]; EIF4E [PMID 12781867, 12928150, 19248796]; EIF4E3 [PMID 12928150, 19248796, 32406909]; EIF4EBP1 [PMID 12928150, 19248796, 32406909]; EIF4G1 [PMID 12781867, 12928150, 19248796, 32406909]; EIF4G3 [PMID 12928150, 19248796, 32406909]; EIF4H [PMID 12928150, 19248796, 32406909]; EIF5A [PMID 12928150, 19248796, 32406909]; EIF6 [PMID 12928150, 19248796, 32406909]; EIPR1 [PMID 12928150, 19248796, 32406909]; ELF1 [PMID 12928150, 19248796, 32406909]; ELK1 [PMID 12928150, 16008523, 19248796]; ELK3 [PMID 12928150, 19248796, 32406909]; ELL2 [PMID 12928150, 19248796, 32406909]; ELOB [PMID 12928150, 19248796, 32406909]; ELOC [PMID 12928150, 19248796, 32406909].
PNP changes the state of EMC2 [PMID 12928150, 19248796, 32406909]; EMC7 [PMID 12928150, 19248796, 32406909]; EMD [PMID 12928150, 19248796, 32406909]; EMG1 [PMID 12928150, 19248796, 32406909]; EML1 [PMID 12928150, 19248796, 32406909]; EMP2 [PMID 12928150, 19248796, 32406909]; EMSY [PMID 12928150, 19248796, 32406909]; ENAH [PMID 12928150, 19248796, 32406909]; ENO1 [PMID 12928150, 19248796, 32406909]; ENSA [PMID 12928150, 19248796, 32406909]; ENY2 [PMID 12928150, 19248796, 32406909]; EP300 [PMID 12928150, 19248796, 32406909, 33097607]; EP400 [PMID 12928150, 19248796, 32406909]; EPB41L3 [PMID 12928150, 19248796, 32406909]; EPB41L4A-AS1 [PMID 12928150, 19248796, 32406909]; EPB41L5 [PMID 12928150, 19248796, 32406909]; EPC2 [PMID 12928150, 19248796, 32406909]; EPCIP [PMID 12928150, 19248796, 32406909]; EPG5 [PMID 12928150, 19248796, 32406909]; EPHA4 [PMID 12928150, 19248796, 32406909]; EPRS1 [PMID 12928150, 19248796, 32406909]; ERAL1 [PMID 12928150, 19248796, 32406909]; ERC1 [PMID 12928150, 19248796, 32406909]; ERCC6 [PMID 12928150, 19248796, 32406909]; ERCC6L [PMID 12928150, 19248796, 32406909].